Bcep18194_B0628 regulon
Burkholderia vietnamiensis G4, RegPrecise 3

Regulator family: GntR/Others
Regulator locus tag: Bcep1808_3378
Regulog: Bcep18194_B0628 - Burkholderia
Regulator type: Transcription factor
Size: 9 genes in 1 operons
Method: comparative genomics reconstruction; positions are relative to the first gene's start codon

Regulated operons:
Operon Bamb_4451-mhpD-COG4948-Bamb_4448-Bamb_4447-Bamb_4446-Bamb_4445-Bamb_4444-Bamb_4443
  Site: ATTGGTTGGACCTTT at -64 (score 5.3)
  Bamb_4451 (Bcep1808_3386): 2-keto-3-deoxy-L-fuconate dehydrogenase
  mhpD (Bcep1808_3385): 2,4-diketo-3-deoxy-L-fuconate hydrolase
  COG4948 (Bcep1808_3384): L-fuconate dehydratase (EC 4.2.1.68)
  Bamb_4448 (Bcep1808_3383): 2-keto-3-deoxy-L-fuconate dehydrogenase
  Bamb_4447 (Bcep1808_3382): Possible fucose ABC transporter, ATP-binding component
  Bamb_4446 (Bcep1808_3381): Possible fucose ABC transporter, permease component
  Bamb_4445 (Bcep1808_3380): Possible fucose ABC transporter, substrate-binding component
  Bamb_4444 (Bcep1808_3379): L-fuconolactone hydrolase
  Bamb_4443 (Bcep1808_3378): Transcriptional regulator, GntR family
